anthocyanin A3 + malonyl-CoA = anthocyanin A5 + CoA
Rhea reaction RHEA:72871

Left side:
- anthocyanin A3 [cyanidin 3-O-[6-O-(p-coumaroyl)-2-O-(β-D-xylosyl)-β-D-glucosyl]-5-O-β-D-glucoside]: CHEBI:192536; formula C41H44O22, charge 0; SMILES O=C(/C=C/c1ccc(O)cc1)OC[C@H]1O[C@@H](Oc2cc3c(O[C@@H]4O[C@H](CO)[C@@H](O)[C@H](O)[C@H]4O)cc([O-])cc3[o+]c2-c2ccc(O)c(O)c2)[C@H](O[C@@H]2OC[C@@H](O)[C@H](O)[C@H]2O)[C@@H](O)[C@@H]1O
- malonyl-CoA [malonyl-CoA(5−)]: CHEBI:57384; formula C24H33N7O19P3S, charge -5; SMILES CC(C)(COP(=O)([O-])OP(=O)([O-])OC[C@H]1O[C@@H](n2cnc3c(N)ncnc32)[C@H](O)[C@@H]1OP(=O)([O-])[O-])[C@@H](O)C(=O)NCCC(=O)NCCSC(=O)CC(=O)[O-]
Right side:
- anthocyanin A5 [cyanidin 3-O-[6-O-(p-coumaroyl)-2-O-(β-D-xylosyl)-β-D-glucosyl]-5-O-(6-O-malonyl-β-D-glucoside)(1−)]: CHEBI:192537; formula C44H45O25, charge -1; SMILES O=C([O-])CC(=O)OC[C@H]1O[C@@H](Oc2cc([O-])cc3[o+]c(-c4ccc(O)c(O)c4)c(O[C@@H]4O[C@H](COC(=O)/C=C/c5ccc(O)cc5)[C@@H](O)[C@H](O)[C@H]4O[C@@H]4OC[C@@H](O)[C@H](O)[C@H]4O)cc23)[C@H](O)[C@@H](O)[C@@H]1O
- CoA [coenzyme A(4−)]: CHEBI:57287; formula C21H32N7O16P3S, charge -4; SMILES CC(C)(COP(=O)([O-])OP(=O)([O-])OC[C@H]1O[C@@H](n2cnc3c(N)ncnc32)[C@H](O)[C@@H]1OP(=O)([O-])[O-])[C@@H](O)C(=O)NCCC(=O)NCCS
Reaction SMILES (left to right): O=C(/C=C/C1=CC=C(O)C=C1)OC[C@H]1O[C@@H](OC2=CC3=C(C=C([O-])C=C3O[C@@H]3O[C@H](CO)[C@@H](O)[C@H](O)[C@H]3O)[O+]=C2C2=CC(O)=C(O)C=C2)[C@H](O[C@@H]2OC[C@@H](O)[C@H](O)[C@H]2O)[C@@H](O)[C@@H]1O.CC(C)(COP(=O)([O-])OP(=O)([O-])OC[C@H]1O[C@@H](N2C=NC3=C2N=CN=C3N)[C@H](O)[C@@H]1OP(=O)([O-])[O-])[C@@H](O)C(=O)NCCC(=O)NCCSC(=O)CC(=O)[O-]>>O=C([O-])CC(=O)OC[C@H]1O[C@@H](OC2=CC([O-])=CC3=C2C=C(O[C@@H]2O[C@H](COC(=O)/C=C/C4=CC=C(O)C=C4)[C@@H](O)[C@H](O)[C@H]2O[C@@H]2OC[C@@H](O)[C@H](O)[C@H]2O)C(C2=CC(O)=C(O)C=C2)=[O+]3)[C@H](O)[C@@H](O)[C@@H]1O.CC(C)(COP(=O)([O-])OP(=O)([O-])OC[C@H]1O[C@@H](N2C=NC3=C2N=CN=C3N)[C@H](O)[C@@H]1OP(=O)([O-])[O-])[C@@H](O)C(=O)NCCC(=O)NCCS
Status: approved, chemically balanced.
Gene Ontology function: GO:0102585 cyanidin 3-O-[2''-O-(xylosyl)-6''-O-(p-coumaroyl) glucoside] 5-O-glucoside malonyltransferase activity
Cross-references: MetaCyc RXN-15331

Enzymes curated in Swiss-Prot (1 proteins, 1 organisms):
- Arabidopsis thaliana (Mouse-ear cress): 5MAT, Malonyl-CoA:anthocyanidin 5-O-glucoside-6''-O-malonyltransferase (Q9LJB4; physiological direction left-to-right; experimental; PMID:17425720)

Literature: PMID:17425720
